hsa-miR-142-3p
Organism: Homo sapiens
Identifier: MIMAT0000434

Regulation collected from pathway and interaction resources:
AGO2 (Protein argonaute-2) regulates transcription of hsa-miR-142-3p [TransmiR; PMID 22849433]
DNMT1 (DNA (cytosine-5)-methyltransferase 1) represses transcription of hsa-miR-142-3p [TransmiR; PMID 24332177]
EGR1 (Early growth response protein 1) regulates transcription of hsa-miR-142-3p [ENCODE, TransmiR; PMID 20811575]
EGR2 (E3 SUMO-protein ligase EGR2) represses transcription of hsa-miR-142-3p [TransmiR; PMID 23602969]
FOXP3 (Forkhead box protein P3) represses transcription of hsa-miR-142-3p [TransmiR; PMID 19098714]
LMO2 (Rhombotin-2) represses transcription of hsa-miR-142-3p [TransmiR; PMID 17972953]
NAB2 (NGFI-A-binding protein 2) represses transcription of hsa-miR-142-3p [TransmiR; PMID 23602969]
POU5F1 (POU domain, class 5, transcription factor 1) represses transcription of hsa-miR-142-3p [TransmiR; PMID 23619912]
PPARG (Peroxisome proliferator-activated receptor gamma) induces transcription of hsa-miR-142-3p [TransmiR; PMID 26721185]
SP1 (Transcription factor Sp1) induces transcription of hsa-miR-142-3p [TransmiR; PMID 24332177]
SPI1 (Transcription factor PU.1) induces transcription of hsa-miR-142-3p [ENCODE, TransmiR; PMID 27480083]
STAT6 (Signal transducer and activator of transcription 6) induces transcription of hsa-miR-142-3p [TransmiR; PMID 26436920]
TP53 (Cellular tumor antigen p53) induces transcription of hsa-miR-142-3p [TransmiR; PMID 25907832]